Regulated entity: TRIO
Type: protein
Organism: Homo sapiens
Identifier: O75962
Protein name: Triple functional domain protein

Curated causal relations that act on it:
CDK5 (Cyclin-dependent kinase 5) up-regulates the activity of TRIO by phosphorylation.
  Evidence (PMID 15331630; Homo sapiens): Roscovitine inhibits the ability of Trio to activate Rac, and peptides corresponding to the Cdk5 consensus sites in Trio are phosphorylated by Cdk5. Together, these data suggest that control of the cortical actin cytoskeleton, long known to modulate hormone exocytosis and subsequent endocytosis, involves Cdk5 mediated activation of Trio.

FYN (Tyrosine-protein kinase Fyn) up-regulates the activity of TRIO by phosphorylation at Tyr2681 (LLNPNYIyDVPPEFV).
  Evidence (PMID 23230270; in vitro): Here, we demonstrate that Trio is phosphorylated by Src family kinases in the embryonic rat cortex in response to netrin-1. In vitro, Trio was predominantly phosphorylated at Tyr(2622) by the Src kinase Fyn.

PTK2 (Focal adhesion kinase 1) up-regulates the activity of TRIO by phosphorylation at Tyr2796 (KDNFDSFySEVAELG).
  Evidence (PMID 12551902; Chlorocebus aethiops): A FAK phosphorylation site, tyrosine residue 2737, was identified in subdomain I of the Trio kinase domain. Additionally, in vitro phosphorylation assays and in vivo co-expression studies indicated that Trio enhances FAK kinase activity.